Organism: Pseudomonas aeruginosa PAO1
Location: Cytoplasmic Membrane
General function: phospholipid biosynthetic process
Specific function: acyl-phosphate glycerol-3-phosphate acyltransferase activity

Protein: conserved hypothetical protein (PA0581); also called ygiH